ATG3 (Homo sapiens): relations recorded in Comparative Toxicogenomics Database
This database curates links between chemicals and genes. Its gene-to-gene pairs are inferred by rule, often only because both genes are linked to the same chemical, so the cited papers may not show a direct effect.

ATG3 changes the state of PTK2 [PMID 25268046].
ATG3 has its expression controlled by NOG [PMID 27188386]; SMAD4 [PMID 25268046]; SPI1 [PMID 29743969]; TNF [PMID 33609687].
ATG3 has its state changed by OGA.
ATG3 is affected by 2,2',4,4'-Tetrabromodiphenyl ether [PMID 31675489]; 2,4,6-tribromophenol [PMID 31675489]; 2,4-dibromophenyl 2,4,6-tribromophenyl ether [PMID 31675489]; 2-deoxy-D-glucose [PMID 26079942]; 3,3',5,5'-tetrabromobisphenol A [PMID 31675489]; 4,4'-sulfonyldiphenol [PMID 34186270]; 4-phenylbutyric acid [PMID 35398186]; Bisphenol B [PMID 34186270]; Glyphosate [PMID 31874349]; Resveratrol [PMID 23750556]; all-trans-retinoic acid [PMID 29743969]; amphotericin B [PMID 20849824]; arsenite(3-) [PMID 34929507]; artesunate [PMID 30551460]; bisphenol A [PMID 31675489]; butyric acid [PMID 26784903]; cadmium sulfide [PMID 27866839]; cantharidin [PMID 35398186]; cisplatin [PMID 20849824, 24817946, 30871063]; cyclophosphamide [PMID 20849824]; cyclosporin A [PMID 20106945, 25562108]; cypermethrin [PMID 27704156]; decabromodiphenyl ether [PMID 31675489]; deguelin [PMID 33512557]; dorsomorphin [PMID 27188386].
ATG3 is affected by enzyme inhibitor [PMID 23301498]; fingolimod hydrochloride [PMID 25939952]; galangin [PMID 25268046]; ivermectin [PMID 32959892]; nickel atom [PMID 25583101]; oligopeptide [PMID 24875536]; perfluorobutyric acid [PMID 37806615]; perfluorooctanoic acid [PMID 26879310, 37806615]; platycodin D [PMID 26078792]; quercetin [PMID 21632981]; rotenone [PMID 33512557]; syringic acid [PMID 33548266]; theophylline [PMID 18951874]; trovafloxacin [PMID 33609687]; valproic acid [PMID 23179753, 25979313, 26272509, 27188386, 28001369, 29154799].